Reaction: H2O + Hydroxyatrazine <-> Ethylamine + N-Isopropylammelide (SABIO-RK)
Pathways: Atrazine degradation; Metabolic pathways; Microbial metabolism in diverse environments
KEGG Reaction: R05559
MetaNetX Reaction: MNXR139379
Rhea Reaction: 23092
MetaCyc Reaction: R122-RXN

Pseudomonas sp.: hydroxydechloroatrazine ethylaminohydrolase (EC 3.5.4.43), atzB (P95442). Source: Hydroxyatrazine N-ethylaminohydrolase (AtzB): an amidohydrolase superfamily enzyme catalyzing deamination and dechlorination (PMID 17660279).
  Hydroxyatrazine + H2O => Ethylamine + N-Isopropylammelide; rate law Michaelis-Menten; recombinant; pH 7, 23 °C; concentration(Hydroxyatrazine) 0 to 0.0001 M, Km(Hydroxyatrazine) 2e-05 ± 2e-06 M, kcat/Km(Hydroxyatrazine) 1.6e+05 ± 2e+04 M^-1 s^-1, kcat 3.2 ± 0.2 s^-1